amidase
KEGG ortholog K01426
Symbol: amiE
EC: 3.5.1.4

[Reactions catalysed]
2-Phenylacetamide + H2O <=> Phenylacetic acid + Ammonia (R02540)
(Indol-3-yl)acetamide + H2O <=> Indole-3-acetate + Ammonia (R03096)
4-Guanidinobutanamide + H2O <=> 4-Guanidinobutanoate + Ammonia (R03180)
Monocarboxylic acid amide + H2O <=> Carboxylate + Ammonia (R03909)
Acrylic acid + Ammonia <=> Acrylamide + H2O (R05551)
Benzamide + H2O <=> Benzoate + Ammonia (R05590)

[Pathways]
Arginine and proline metabolism (map00330)
Phenylalanine metabolism (map00360)
Tryptophan metabolism (map00380)
Aminobenzoate degradation (map00627)
Styrene degradation (map00643)
Metabolic pathways (map01100)
Microbial metabolism in diverse environments (map01120)

[Functional classification]
Enzymes > 3. Hydrolases > 3.5  Acting on carbon-nitrogen bonds, other than peptide bonds > 3.5.1  In linear amides > 3.5.1.4  amidase

[Genes in model organisms]
Saccharomyces cerevisiae (budding yeast): AMD2
Arabidopsis thaliana (thale cress): AMI1, AT4G34880
Schizosaccharomyces pombe (fission yeast): fah2, SPOM_SPAC869.01, fah1
Oryza sativa japonica (Japanese rice): 4334956, 4334958, 4335103, 4335106, 4335108, 4335110, 4348137, 9271133
Mycobacterium tuberculosis H37Rv: amiB2, amiA2, amiC, Rv3175, amiD
Pseudomonas aeruginosa PAO1: PA0202, PA0704, amiE, PA4163, PA4342
Synechocystis sp. PCC 6803: nylA

[Cross-references]
COG: COG0154
GO: 0004040

[References]
Pollmann S et al. Molecular cloning and characterization of an amidase from Arabidopsis thaliana capable of converting indole-3-acetamide into the plant growth hormone, indole-3-acetic acid. Phytochemistry 62:293-300 (2003) doi:10.1016/S0031-9422(02)00563-0
Brammar WJ et al. The nucleotide sequence of the amiE gene of Pseudomonas aeruginosa. FEBS Lett 215:291-4 (1987) PMID:3108030
